A KEGG ortholog group

Functional classification:
- KEGG Orthology (KO) > Not Included in Pathway or Brite > Unclassified: metabolism > Enzymes with EC numbers
- Enzymes > 6. Ligases > 6.3  Forming carbon-nitrogen bonds > 6.3.2  Acid-D-amino-acid ligases (peptide synthases) > 6.3.2.48  this ortholog

The ortholog described above: L-arginine-specific L-amino acid ligase
KEGG ortholog K22115
Symbol: rizA
EC: 6.3.2.48

References:
- Kino K et al. A novel L-amino acid ligase from Bacillus subtilis NBRC3134, a microorganism producing peptide-antibiotic rhizocticin. Biosci Biotechnol Biochem 73:901-7 (2009) doi:10.1271/bbb.80842
